The Conantokin (Conantokin) Family (TC 8.B.35)
==============================================

Transporter Classification Database family. Class 8: Accessory Factors Involved in Transport; subclass 8.B: Ribosomally synthesized protein/peptide toxins/agonists that target channels and carriers. 4 transport systems.

8.B.35.1.1  Conantokin-G of 100 aas and 1 N-terminal TMS. Conantokins inhibit N-methyl-D-aspartate (NMDA) receptors. This toxin is selective for the NR2B/GRIN2B subunit. It induces sleep-like symptoms in young mice and hyperactivity in older mice (Olivera et al. 1990).
  Example: Conantokin-G of Conus geographus (Geography cone) (Nubecula geographus)
  Protein: P07231 - Conantokin-G - Conus geographus (Geography cone) (Nubecula geographus) - 1 TMS - Secreted
  Structures: 1AD7, 1AWY, 1ONU, 2DPQ

8.B.35.1.2  Eb-conantokin-like proteinof 100 aas and 1 N-terminal TMS (Liu et al. 2012).
  Example: Conantokin of Conus eburneus
  Protein: ADZ74131 - ADZ74131.1 Eb-conantokin-like protein - Conus eburneus - 1 TMS

8.B.35.1.3  Conotoxin of 117 aas and 1 N-terminal TMS.
  Example: Conotoxin of Conus betulinus
  Protein: AMP44648.1 - conotoxin - Conus betulinus - 1 TMS

8.B.35.2.1  Uncharacterized protein of 182 aas and 2 putative TMSs. Homoogy with 8.B.35.1 proteins has not been established, but sequence similarity in the first 81 aas has been observed.
  Example: UP of Marinobacter aromaticivorans
  Protein: WP_100686753.1 - hypothetical protein - Marinobacter aromaticivorans - 2 TMS